MNXR198455: reaction in the MetaNetX namespace

Reaction: aldehydo-2-deoxy-D-ribose + phosphate = 2-deoxy-D-ribose 5-phosphate + H2O
Mass and charge balanced.
Compounds:
- aldehydo-2-deoxy-D-ribose (MNXM1371288; chebi:28816), C5H10O4, charge 0, SMILES O=CC[C@H](O)[C@H](O)CO
- phosphate (MNXM9; chebi:43474), HO4P, charge -2, SMILES [H]OP(=O)([O-])[O-]
- 2-deoxy-D-ribose 5-phosphate (MNXM732594; chebi:62877), C5H9O7P, charge -2, SMILES O=P([O-])([O-])OC[C@H]1OC(O)C[C@@H]1O
- H2O (WATER; mnx:WATER), H2O, charge 0, SMILES [H]O[H]
EC numbers: 3.1.3

The same reaction in each source database:
- MetaCyc RXN-19383: 2-deoxy-D-ribose 5-phosphate + H2O => 2-deoxy-D-ribose + phosphate
